Cysteine and methionine metabolism in Xanthomonas oryzae
Subsystem of Konduru2020 - Genome-scale metabolic reconstruction and in silico analysis of rice leaf blight pathogen, Xanthomonas oryzae (BioModels MODEL1912100001), a genome-scale metabolic model of Xanthomonas oryzae. It holds 35 reactions and 21 genes.

- 5-Methylthioadenosine + Phosphate => 5-Methylthio-5-deoxy-D-ribose 1-phosphate + Adenine in the cytosol or cell or cytosol. 5  methylthioadenosine phosphorylase (EC 2.4.2.28), encoded by XOO1869.
- 5-Methylthio-5-deoxy-D-ribose 1-phosphate => 5-Methylthio-5-deoxy-D-ribulose 1-phosphate in the cytosol or cell or cytosol. 5-methylthioribose-1-phosphate isomerase (EC 5.3.1.23), encoded by XOO2407.
- 5-Methylthio-5-deoxy-D-ribulose 1-phosphate => 2,3-diketo-5-methylthio-1-phosphopentane + H2O in the cytosol or cell or cytosol. MTRPHL (EC 4.2.1.109), encoded by XOO2139.
- 2,3-diketo-5-methylthio-1-phosphopentane + H2O <=> 1,2-Dihydroxy-5-(methylthio)pent-1-en-3-one + H+ + Phosphate in the cytosol or cell or cytosol. E1EP (EC 3.1.3.77), encoded by XOO2137.
- 1,2-Dihydroxy-5-(methylthio)pent-1-en-3-one + O2 => 3-(Methylthio)propionic acid + Carbon monoxide + Formate + H+ in the cytosol or cell or cytosol. DHMPOORco (EC 1.13.11.53), encoded by XOO2138.
- 1,2-Dihydroxy-5-(methylthio)pent-1-en-3-one + O2 => 2-Keto-4-methylthiobutyric acid + Formate + H+ in the cytosol or cell or cytosol. DHMPOOR (EC 1.13.11.54), encoded by XOO2138.
- 2-Keto-4-methylthiobutyric acid + L-Glutamate <=> 2-Oxoglutarate + L-Methionine in the cytosol or cell or cytosol. MTOBOAT (EC 2.6.1.57), encoded by XOO0016.
- 2-Oxoglutarate + L-Cysteine <=> L-Glutamate + Mercaptopyruvate in the cytosol or cell or cytosol. LCOGAT (EC 2.6.1.1, 2.6.1.3), no gene assigned.
- Mercaptopyruvate + Sulfite <=> Pyruvate + Thiosulfate in the cytosol or cell or cytosol. 3MCPST (EC 2.8.1.2), encoded by XOO2447.
- O-Acetyl-L-homoserine + Reduced thioredoxin + Thiosulfate => Acetate + H+ + L-Homocysteine + Sulfite + Oxidized thioredoxin in the cytosol or cell or cytosol. CYSS6 (EC 2.5.1.48), encoded by XOO1818. Closed in the default model.
- O-Acetyl-L-homoserine + L-Cysteine <=> Acetate + L-Cystathionine + H+ in the cytosol or cell or cytosol. CYSS5 (EC 2.5.1.48), encoded by XOO1818.
- L-Cystathionine + H2O => 2-Oxobutanoate + L-Cysteine + H+ + Ammonia in the cytosol or cell or cytosol. CYTGL (EC 4.4.1.1), encoded by XOO0778.
- L-Cysteine + H2O => Hydrogen sulfide + H+ + Ammonia + Pyruvate in the cytosol or cell or cytosol. CHSL (EC 4.4.1.1), encoded by XOO0778.
- Hydrogen sulfide + L-Serine => L-Cysteine + H2O in the cytosol or cell or cytosol. SHL (EC 4.2.1.22), encoded by XOO0777.
- L-Cysteine + O-Succinyl-L-homoserine => L-Cystathionine + H+ + Succinate in the cytosol or cell or cytosol. CYSS2 (EC 2.5.1.48), encoded by XOO1818.
- L-Cystathionine + H2O => H+ + L-Homocysteine + Ammonia + Pyruvate in the cytosol or cell or cytosol. Cystathionine b-lyase (EC 4.4.1.8), encoded by XOO0778.
- S-Adenosyl-L-homocysteine + H2O <=> Adenosine + L-Homocysteine in the cytosol or cell or cytosol. AHC (EC 3.3.1.1), encoded by XOO3798.
- Adenosine + Phosphate <=> Adenine + alpha-D-Ribose 1-phosphate in the cytosol or cell or cytosol. Purine-nucleoside phosphorylase (Adenosine) (EC 2.4.2.1), encoded by XOO1869.
- Deoxyadenosine + Phosphate <=> 2-Deoxy-D-ribose 1-phosphate + Adenine in the cytosol or cell or cytosol. Purine-nucleoside phosphorylase (Deoxyadenosine) (EC 2.4.2.1), encoded by XOO1869.
- Deoxyguanosine + Phosphate <=> 2-Deoxy-D-ribose 1-phosphate + Guanine in the cytosol or cell or cytosol. Purine-nucleoside phosphorylase (Deoxyguanosine) (EC 2.4.2.1), encoded by XOO1869.
- Guanosine + Phosphate <=> Guanine + alpha-D-Ribose 1-phosphate in the cytosol or cell or cytosol. Purine-nucleoside phosphorylase (Guanosine) (EC 2.4.2.1), encoded by XOO1869.
- Inosine + Phosphate <=> Hypoxanthine + alpha-D-Ribose 1-phosphate in the cytosol or cell or cytosol. Purine-nucleoside phosphorylase (Inosine) (EC 2.4.2.1), encoded by XOO1869.
- Phosphate + Xanthosine <=> alpha-D-Ribose 1-phosphate + Xanthine in the cytosol or cell or cytosol. Purine-nucleoside phosphorylase (Xanthosine) (EC 2.4.2.1), encoded by XOO1869.
- S-Adenosyl-L-methionine + L-Homocysteine => S-Adenosyl-L-homocysteine + H+ + L-Methionine in the cytosol or cell or cytosol. Homocysteine S-methyltransferase (EC 2.1.1.10), encoded by XOO1930.
- ATP + H2O + L-Methionine => S-Adenosyl-L-methionine + Phosphate + Diphosphate in the cytosol or cell or cytosol. Methionine adenosyltransferase (EC 2.5.1.6), encoded by XOO3791.
- S-Adenosyl-L-methionine + H+ => S-Adenosylmethioninamine + CO2 in the cytosol or cell or cytosol. Adenosylmethionine decarboxylase (EC 4.1.1.50), encoded by XOO4157.
- 5-Methyltetrahydropteroyltri-L-glutamate + 3 H+ + L-Homocysteine <=> L-Methionine + Tetrahydropteroyltri-L-glutamate in the cytosol or cell or cytosol. 5 methyltetrahydropteroyltriglutamate homocysteine S methyltransferase (EC 2.1.1.14), encoded by XOO4333.
- L-Homocysteine + L-Serine <=> L-Cystathionine + H2O in the cytosol or cell or cytosol. Cystathionine beta synthase (EC 4.2.1.22), encoded by XOO0777.
- O-Acetyl-L-serine + Hydrogen sulfide => Acetate + L-Cysteine + H+ in the cytosol or cell or cytosol. CYSS1 (EC 2.5.1.47), encoded by XOO0758 or XOO3409.
- O-Acetyl-L-homoserine + Hydrogen sulfide => Acetate + H+ + L-Homocysteine in the cytosol or cell or cytosol. OAHSHST (EC 2.5.1.49), encoded by XOO1390.
- Hydrogen sulfide + O-Succinyl-L-homoserine => H+ + L-Homocysteine + Succinate in the cytosol or cell or cytosol. CYSS4 (EC 2.5.1.48), encoded by XOO1818.
- O-Acetyl-L-serine + Reduced thioredoxin + Thiosulfate => Acetate + L-Cysteine + H+ + Sulfite + Oxidized thioredoxin in the cytosol or cell or cytosol. OASTSCET (EC 2.5.1.49), encoded by XOO1390.
- Acetyl-CoA + L-Homoserine <=> O-Acetyl-L-homoserine + CoA in the cytosol or cell or cytosol. Homoserine O trans acetylase (EC 2.3.1.31), encoded by XOO1817 or XOO2093.
- L-Homoserine + Succinyl-CoA => CoA + O-Succinyl-L-homoserine in the cytosol or cell or cytosol. Homoserine O-succinyltransferase (EC 2.3.1.46), encoded by XOO1388.
- H2O + O-Succinyl-L-homoserine => 2-Oxobutanoate + 2 H+ + Ammonia + Succinate in the cytosol or cell or cytosol. CYSS3 (EC 2.5.1.48), encoded by XOO1818. Closed in the default model.

Genes: XOO3791, XOO4157, XOO3798, XOO1930, XOO0778, XOO0777, XOO0758, XOO3409, XOO1818, XOO1390, XOO1869, XOO1817, XOO2093, XOO1388, XOO2447, XOO4333, XOO2407, XOO2138, XOO2139, XOO2137, XOO0016